MNXR135334: reaction in the MetaNetX namespace

Reaction: 1-Phosphatidyl-1D-myo-inositol 3-phosphate = Phosphatidylinositol-3,4,5-trisphosphate
Not balanced or not checked.

The same reaction in each source database:
- ModelSEED rxn06714: 1-Phosphatidyl-1D-myo-inositol 3-phosphate = Phosphatidylinositol-3,4,5-trisphosphate
